Pathway figure: Prostatic Cell-Specific Regulation of the Synthesis of MUC1-Associated Sialyl Lewis a
Paper: Prostatic Cell-Specific Regulation of the Synthesis of MUC1-Associated Sialyl Lewis a. Vishwanath B. Chachadi, et al. PLoS One. 2013;8(2):e57416. PMC3579856, F1

Caption: Biosynthesis of mucin O-glycans is initiated by the addition of GalNAc to ser or thr of the peptide as catalyzed by polypeptide N-acetylgalactosaminyltransferases (GALNTs). This is followed by the addition of Gal in β1-3 linkage to GalNAc as catalyzed by C1GALT1 enzyme and produces core-1. Core 2 is generated by adding GlcNAc in β1-6 linkage to GalNAc by GCNTs. To synthesize sLea, Gal is transferred to GlcNAc in β1-3 linkage to form type 1 chain as catalyzed by B3GALTs, followed by the addition of α2-3NeuAc to Gal as catalyzed by ST3GALTs and then α4-fucose (Fuc) to GlcNAc as catalyzed by α3/4FUTs.
